# CMP-N-acetylneuraminate + V3Fuc-nLc6Cer <=> CMP + G00091
KEGG reaction R06232

Equation:
CMP-N-acetylneuraminate + V3Fuc-nLc6Cer <=> CMP + G00091

Pathways:
* Glycosphingolipid biosynthesis - lacto and neolacto series (map00601)

Enzymes:
* (EC 2.4.3.-)
